Reaction: ethanol (MNXM1108092) + a long-chain fatty acyl-CoA (MNXM734221) = CoA (MNXM727276) + a long-chain acyl ethyl ester (MNXM732090)
Not balanced or not checked.
Compounds:
- ethanol (MNXM1108092; chebi:16236), C2H6O, charge 0, SMILES CCO
- a long-chain fatty acyl-CoA (MNXM734221; metacycM:Long-Chain-Acyl-CoAs), C34H55N7O17P3S*, charge -4, SMILES [*]CCCCCCCCCCCCC(=O)SCCNC(=O)CCNC(=O)[C@H](O)C(C)(C)COP(=O)([O-])OP(=O)([O-])OC[C@H]1O[C@@H](N2C=NC3=C2N=CN=C3N)[C@H](O)[C@@H]1OP(=O)([O-])[O-]
- CoA (MNXM727276; chebi:57287), C21H32N7O16P3S, charge -4, SMILES CC(C)(COP(=O)([O-])OP(=O)([O-])OC[C@H]1O[C@@H](N2C=NC3=C2N=CN=C3N)[C@H](O)[C@@H]1OP(=O)([O-])[O-])[C@@H](O)C(=O)NCCC(=O)NCCS
- a long-chain acyl ethyl ester (MNXM732090; metacycM:Long-Chain-Acyl-Ethyl-Esters), C15H29O2*, charge 0, SMILES [*]CCCCCCCCCCCCC(=O)OCC

The same reaction in each source database:
- MetaCyc: a long-chain fatty acyl-CoA + ethanol => a long-chain acyl ethyl ester + coenzyme A
- ModelSEED: Ethanol + Long-Chain-Acyl-CoAs = CoA + Long-Chain-Acyl-Ethyl-Esters

Names: ethanol-long-chain acyl CoA acyltransferase; long-chain-alcohol O-fatty-acyltransferase
EC numbers: 2.3.1.75 (long-chain-alcohol O-fatty-acyltransferase)
Source identifiers: MetaCyc RXN-12639, ModelSEED rxn47539
MetaNetX MNXR117670
